MNXR169612: reaction in the MetaNetX namespace

Reaction: reduced [NADPH--hemoprotein reductase] + (7Z,10Z,13Z,16Z,19Z)-docosapentaenoate + O2 = oxidized [NADPH--hemoprotein reductase] + 19,20-epoxy-(7Z,10Z,13Z,16Z)-docosatetraenoate + H2O
Not balanced or not checked.
Compounds:
- reduced [NADPH--hemoprotein reductase] (MNXM1090405; rheaG:11964)
- (7Z,10Z,13Z,16Z,19Z)-docosapentaenoate (MNXM726718; chebi:77224), C22H33O2, charge -1, SMILES CC/C=C\C/C=C\C/C=C\C/C=C\C/C=C\CCCCCC(=O)[O-]
- O2 (MNXM735438; chebi:15379), O2, charge 0, SMILES O=O
- oxidized [NADPH--hemoprotein reductase] (MNXM1090406; rheaG:11965)
- 19,20-epoxy-(7Z,10Z,13Z,16Z)-docosatetraenoate (MNXM163132; chebi:133935), C22H33O3, charge -1, SMILES CCC1OC1C/C=C\C/C=C\C/C=C\C/C=C\CCCCCC(=O)[O-]
- H2O (WATER; mnx:WATER), H2O, charge 0, SMILES [H]O[H]

The same reaction in each source database:
- Rhea 51096: (7Z,10Z,13Z,16Z,19Z)-docosapentaenoate + reduced [NADPH--hemoprotein reductase] + O2 = 19,20-epoxy-(7Z,10Z,13Z,16Z)-docosatetraenoate + oxidized [NADPH--hemoprotein reductase] + H2O + H(+)
